MNXR201116: reaction in the MetaNetX namespace

Reaction: diphosphate + (Z)-alpha-bisabolene = (2E,6E)-farnesyl diphosphate
Mass and charge balanced.

The same reaction in each source database:
- Rhea 68532: (2E,6E)-farnesyl diphosphate = (Z)-alpha-bisabolene + diphosphate
